12/15-Lipoxygenase and Its Various Metabolites Generated from Multiple Polyunsaturated Fatty Acids as Substrates in Inflammatory Responses
The Role of 12/15-Lipoxygenase and Its Various Metabolites Generated from Multiple Polyunsaturated Fatty Acids as Substrates in Inflammatory Responses. Ruyu Tan, et al. Biomed Res Int. 2022;2022:4589191. PMC9527411, F5

The metabolic pathway of linoleic acid. HpODE is hydroperoxyctadecadienoic acid. HODE is a hydroxidecadienoic acid.
